Text mining of the figure suggests these Homo sapiens genes: STEAP3, HSPB1, NCOA4, HMOX1, KEAP1

Caption: The metabolism of iron. (A) Ferric iron (Fe3+) coupled with transferrin and then was imported into intercellular circumstance by TfR1. Transferrin was recycled and exported out of the cell, which can be blocked by HSPB1. Fe3+ is reduced and forms reduced iron (Fe2+) by DMT1 in the endosome, and Fe2+ is transported into the cytoplasm. Excess Fe2+ is stocked in the ferritin to avoid iron overload. The stocked Fe2+ can be released from ferritin by NCOA4-mediated ferritinophagy. Besides, Fe2+ is exported out of the cell and is oxidized by FPN. (B) DOX induces ferroptosis. The heart-exported DOX activates the Keap1/Nrf2 pathway, and transcription factor Nrf2 activates downstream protein Hmox1 which oxidizes heme and release of iron which results in ferroptosis.
Paper: Insights Into Ferroptosis, a Novel Target for the Therapy of Cancer. Hong-Tao Wang, et al. Front Oncol. 2022;12:812534. PMC8914339, F1
Pathway figure: Insights Into Ferroptosis, a Novel Target for the Therapy of Cancer
